Organism: Homo sapiens

Regulation collected from pathway and interaction resources:
Binding partners, no direction known: ACVR1B [KEGG]; SERPINE1 [KEGG]; TGFBR1 [KEGG]

Intercellular roles and location: ecm, intracellular, ligand, secreted

Target: APELA
Identifier: P0DMC3
Protein name: Apelin receptor early endogenous ligand